Cottonseed oil biosynthesis pathway
Bridging the Divide: Integrating Cottonseed Oil Content with Agronomic Trait Improvement in Upland Cotton (Gossypium hirsutum)—A Review. Isah Mansur Aminu, et al. Plants (Basel). 2026 Mar;15(5). PMC12987090, F1

Schematic representation of the cottonseed oil biosynthesis pathway. Solid arrows indicate metabolic flux, dashed arrows indicate regulatory interactions, and background colors denote subcellular compartments (plastid and ER)

Text mining of the figure suggests these Homo sapiens genes: PEPC, PDC, FAS, LPA
